Organism: Coxiella burnetii (strain CbuG_Q212) (Coxiella burnetii (strain Q212))

Sub-pathway: (S)-tetrahydrodipicolinate from L-aspartate
Step 4 of 4: 4-hydroxy-tetrahydrodipicolinate reductase, gene dapB (CbuG_0069), UniProt B6J2F3, EC 1.17.1.8
  (S)-2,3,4,5-tetrahydrodipicolinate + NAD(+) + H2O = (2S,4S)-4-hydroxy-2,3,4,5-tetrahydrodipicolinate + NADH + H(+) [RHEA:35323]
  (S)-2,3,4,5-tetrahydrodipicolinate + NADP(+) + H2O = (2S,4S)-4-hydroxy-2,3,4,5-tetrahydrodipicolinate + NADPH + H(+) [RHEA:35331]
  Location: Cytoplasm
  Function: Catalyzes the conversion of 4-hydroxy-tetrahydrodipicolinate (HTPA) to tetrahydrodipicolinate.
  Evidence for the pathway: by sequence model

Sub-pathway: LL-2,6-diaminopimelate from (S)-tetrahydrodipicolinate (succinylase route)
Step 1 of 3: 2,3,4,5-tetrahydropyridine-2,6-dicarboxylate N-succinyltransferase, gene dapD (CbuG_1339), UniProt B6J119, EC 2.3.1.117
  (S)-2,3,4,5-tetrahydrodipicolinate + succinyl-CoA + H2O = (S)-2-succinylamino-6-oxoheptanedioate + CoA [RHEA:17325]
  Location: Cytoplasm
  Evidence for the pathway: by sequence model
Step 3 of 3: Succinyl-diaminopimelate desuccinylase, gene dapE (CbuG_1340), UniProt B6J120, EC 3.5.1.18
  N-succinyl-(2S,6S)-2,6-diaminopimelate + H2O = (2S,6S)-2,6-diaminopimelate + succinate [RHEA:22608]
  Cofactors: Zn(2+), Co(2+)
  Function: Catalyzes the hydrolysis of N-succinyl-L,L-diaminopimelic acid (SDAP), forming succinate and LL-2,6-diaminopimelate (DAP), an intermediate involved in the bacterial biosynthesis of lysine and meso-diaminopimelic acid, an essential component of bacterial cell walls.
  Evidence for the pathway: by sequence model

Sub-pathway: DL-2,6-diaminopimelate from LL-2,6-diaminopimelate
Step 1 of 1: Diaminopimelate epimerase, gene dapF (CbuG_1978), UniProt B6J395, EC 5.1.1.7
  (2S,6S)-2,6-diaminopimelate = meso-2,6-diaminopimelate [RHEA:15393]
  Location: Cytoplasm
  Function: Catalyzes the stereoinversion of LL-2,6-diaminopimelate (L,L-DAP) to meso-diaminopimelate (meso-DAP), a precursor of L-lysine and an essential component of the bacterial peptidoglycan.
  Evidence for the pathway: by sequence model

Pathway: L-lysine biosynthesis via DAP pathway (amino-acid biosynthesis) in Coxiella burnetii (strain CbuG_Q212) (Coxiella burnetii (strain Q212)).
